MNXR175522: uridine diphosphoglucose-isoflavone 7-O-glucosyltransferase

Reaction: UDP (MNXM1102128) + a 7-hydroxyisoflavone 7-O-beta-D-glucoside (MNXM527492) = UDP-alpha-D-glucose (MNXM1364019) + an isoflavone (MNXM727226)
Not balanced or not checked.
EC numbers: 2.4.1.170 (isoflavone 7-O-glucosyltransferase)

The same reaction in each source database:
- ModelSEED rxn19947 (uridine diphosphoglucose-isoflavone 7-O-glucosyltransferase; ISOFLAVONE-7-O-GLUCOSYLTRANSFERASE-RXN.c; UDP-glucose:isoflavone 7-O-beta-D-glucosyltransferase; UDPglucose-favonoid 7-O-glucosyltransferase; UDPglucose:isoflavone 7-O-glucosyltransferase; isoflavone 7-O-glucosyltransferase): Isoflavones + UDP-GLUCOSE = UDP + Isoflavone-7-O-B-D-glucosides
- ModelSEED rxn46646: UDP-glucose + Isoflavones = UDP + Isoflavone-7-O-B-D-glucosides
